Glipizide
Danio rerio, Comparative Toxicogenomics Database, MeSH D005913

Interactions in context:
- Glipizide inhibits the reaction [Dexamethasone results in increased expression of PCK1 mRNA] (PMID 17446233)
